NLRC5: innate immunity interactions
Curated in InnateDB. Organism: Homo sapiens.

- NLRC5 physically associates with NLRC5 (physical association). coimmunoprecipitation, epithelial cell, embryonic kidney cell line, PMID 21191067
- NLRC5 physically associates with NLRP3 (physical association). coimmunoprecipitation, monocyte, peripheral blood, PMID 21191067
- NLRC5 physically associates with PYCARD (ASC) (physical association). coimmunoprecipitation, monocyte, peripheral blood, PMID 21191067